BBS4
Organism: Homo sapiens
Identifier: Q96RK4
Protein name: BBSome complex member BBS4

Regulation collected from pathway and interaction resources:
- FOXP3 (Forkhead box protein P3) regulates transcription of BBS4 [HTRIdb; PMID 20554955]
- Binding partners, no direction known: BBIP1 [HINT, IntAct; PMID 19081074, 22500027, 29039417, 31951201]; BBS1 [HINT, IntAct; PMID 17574030, 22500027, 31951201, 33961781]; BBS9 [HINT, IntAct; PMID 20080638, 29039417]; DCTN1 [HINT, IntAct, Lit-BM-17; PMID 15107855, 18000879]

Intercellular roles and location: intracellular